Pathway figure: nNOS signaling in the skeletal muscle cell pathway
Paper: Exploring Genomic Variants Related to Residual Feed Intake in Local and Commercial Chickens by Whole Genomic Resequencing. Jie Liu, et al. Genes (Basel). 2018 Feb;9(2):57. PMC5852553, F8

Caption: nNOS signaling in the skeletal muscle cell pathway enriched in Beijing-You chickens. Molecular interaction and symbols are the same as the description in . The red symbols show the genes that were differentially expressed in breast muscle.
